One subsystem of Curated model of A. baumannii ATCC 19606 (BioModels MODEL2406250008), a genome-scale metabolic model of Acinetobacter baumannii ATCC 19606 = CIP 70.34 = JCM 6841: 1 reaction.

1. D-Glucose ABC transporter
   External alpha-D-Glucose [extracellular] + ATP [cytoplasm] → alpha-D-Glucose [cytoplasm] + ADP [cytoplasm] + Orthophosphate [cytoplasm]

Subsystem: GLC transport